Dynamics of killer T cell inflation in viral infections (CellML model, repository ModelEngineering/ExplorerSB)

Publication: PMID 17251133

This CellML model represents the first model in the original paper (the 'core' model which describes the basic dynamics of the cytotoxic T lymphocyte infection). The model runs in OpenCell to recreate the results in the published paper. The units have been checked and they are consistent. The model also runs in COR but due to the long duration of the simulation is not ideal for use in COR.
ABSTRACT: Upon acute viral infection, a typical cytotoxic T lymphocyte (CTL) response is characterized by a phase of expansion and contraction after which it settles at a relatively stable memory level. Recently, experimental data from mice infected with murine cytomegalovirus (MCMV) showed different and unusual dynamics. After acute infection had resolved, some antigen specific CTL started to expand over time despite the fact that no replicative virus was detectable. This phenomenon has been termed as "CTL memory inflation". In order to examine the dynamics of this system further, we developed a mathematical model analysing the impact of innate and adaptive immune responses. According to this model, a potentially important contributor to CTL inflation is competition between the specific CTL response and an innate natural killer (NK) cell response. Inflation occurs most readily if the NK cell response is more efficient than the CTL at reducing virus load during acute infection, but thereafter maintains a chronic virus load which is sufficient to induce CTL proliferation. The model further suggests that weaker NK cell mediated protection can correlate with more pronounced CTL inflation dynamics over time. We present experimental data from mice infected with MCMV which are consistent with the theoretical predictions. This model provides valuable information and may help to explain the inflation of CMV specific CD8+T cells seen in humans as they age.
The original paper reference is cited below:
Dynamics of killer T cell inflation in viral infections, Dominik Wodarz, Sophie Sierro and Paul Klenerman, 2007, Journal of the Royal Society, Interface, volume 4, issue 14, 533-543. PubMed ID: 17251133

Component x
  values: x = 1
  d(x)/dtime = lambda - (d * x + beta * x * v + gamma * x * v)
Component y0
  values: y0 = 0
  d(y0)/dtime = beta * x * v - (a0 * y0 + eta * y0) + phi * L
Component y1
  values: y1 = 0
  d(y1)/dtime = eta * y0 - a1 * y1
Component L
  values: L = 0
  d(L)/dtime = gamma * x * v - (phi * L + d * L)
Component v
  values: v = 1
  d(v)/dtime = k * y1 - u * v
Component R0
  R0 = lambda * eta / (d * a1 * (a0 + eta)) * (beta + gamma * phi / (phi + d))
Component model_parameters
  values: a0 = 0.1 first order rate constant, a1 = 0.2 first order rate constant, k = 1 first order rate constant, u = 1 first order rate constant, lambda = 10 first order rate constant, d = 0.1 first order rate constant, beta = 0.1 first order rate constant, gamma = 0.5 first order rate constant, phi = 0.1 first order rate constant, eta = 0.01 first order rate constant